Organism: Bos taurus
Type: enzyme
General function: Carbohydrate transport and metabolism

## Associated metabolites
D-Glucose

Protein: Solute carrier family 2 (Facilitated glucose transporter), member 6 (gene SLC2A6, UniProt A1L502, BMDBP02152)